A KEGG ortholog group

## Pathways
  Protein export (map03060)

## Diseases
  Congenital disorders of glycosylation type II (H00119)

## Functional classification
  KEGG Orthology (KO) > Brite Hierarchies > Protein families: genetic information processing > Membrane trafficking
  KEGG Orthology (KO) > Brite Hierarchies > Protein families: genetic information processing > DNA repair and recombination proteins
  Membrane trafficking > Endoplasmic reticulum (ER) - Golgi transport > Retrieval pathways > Golgi to ER traffic proteins (GET)
  DNA repair and recombination proteins > Eukaryotic type > Check point factors > BAG6-UBL4A-GET4 complex

This ortholog is Golgi to ER traffic protein 4.
KEGG ortholog K23387
Symbol: GET4

## Genes in model organisms
  Homo sapiens (human): GET4
  Mus musculus (house mouse): Get4
  Drosophila melanogaster (fruit fly): CG9853
  Caenorhabditis elegans (nematode): cee-1
  Saccharomyces cerevisiae (budding yeast): GET4
  Arabidopsis thaliana (thale cress): AT5G63220
  Rattus norvegicus (rat): Get4
  Danio rerio (zebrafish): get4
  Schizosaccharomyces pombe (fission yeast): get4
  Oryza sativa japonica (Japanese rice): 4324415

## References
  Mariappan M et al. A ribosome-associating factor chaperones tail-anchored membrane proteins. Nature 466:1120-4 (2010) doi:10.1038/nature09296
